YdcR regulon
Burkholderia sp. 383, RegPrecise 3

Regulator family: GntR/MocR
Regulator locus tag: Bcep18194_B0568, Bcep18194_B1356
Regulog: YdcR - Burkholderia
Regulator type: Transcription factor
Size: 4 genes in 3 operons
Method: comparative genomics reconstruction; positions are relative to the first gene's start codon

Regulated operons:
- PF11174. Site: GCCTGCTGCGCGAAA-(9)-AACTGCTTCTTTTTT at -94 (score 7.2). Genes: PF11174 (Bcep18194_B2437): Protein of unknown function DUF2970.
- COG0823. Site: CCGTGATCCGCTTGT-(10)-CTCTGATCCTGTTTT at -201 (score 8). Genes: COG0823 (Bcep18194_B0569): Periplasmic component of the Tol biopolymer transport system.
- cysI-COG3749. Site: ATCTGCTGCGCCCTT-(9)-ATCTGCTGCTTGTCC at -143 (score 9.4). Genes: cysI (Bcep18194_B1354): Sulfite reductase [NADPH] hemoprotein beta-component (EC 1.8.1.2); COG3749 (Bcep18194_B1353): Oxidoreductase probably involved in sulfite reduction.
